MNXR99307: Beta oxidation of long chain fatty acid

Reaction: NADH (MNXM10) + acetyl-CoA (MNXM1104266) + C14:2 fatty acyl-coa, derived from C18:3 (MNXM162936) + NADP(+) (MNXM5) + H2O2 (MNXM732620) = C16:3 fatty acyl-coa, derived from C18:3 (MNXM162666) + CoA (MNXM727276) + O2 (MNXM735438) + NADPH (MNXM738702) + NAD(+) (MNXM8) + H2O (WATER)
Not balanced or not checked.

The same reaction in each source database:
- BiGG FAOXC163_4Z_7Z_10Zx (Beta oxidation of long chain fatty acid): Acetyl-CoA + Hydrogen peroxide + Nicotinamide adenine dinucleotide - reduced + Nicotinamide adenine dinucleotide phosphate + C14:2 fatty acyl-coa, derived from C18:3 = Coenzyme A + H2O H2O + Nicotinamide adenine dinucleotide + Nicotinamide adenine dinucleotide phosphate - reduced + O2 O2 + C16:3 fatty acyl-coa, derived from C18:3
